BNIP1
Organism: Homo sapiens
Identifier: Q12981
Protein name: Vesicle transport protein SEC20

Regulation collected from pathway and interaction resources:
RNF185 (E3 ubiquitin-protein ligase RNF185) activates BNIP1 [SIGNOR; PMID 21931693]
Binding partners, no direction known: NAPA [HINT, HPRD; PMID 30833792, 33961781, 35271311, 15272311]; STX18 [HINT, HPRD; PMID 19369418, 33961781, 35271311, 15272311]

Intercellular roles and location: intracellular, transmembrane, transmembrane predicted